Pentose and glucuronate interconversion in Burkholderia lata (strain ATCC 17760 / DSM 23089 / LMG 22485 / NCIMB 9086 / R18194 / 383)

Class: Carbohydrate metabolism

Member: Mannonate dehydratase, gene uxuA (Bcep18194_B1358), UniProt Q396Y9, EC 4.2.1.8
  D-mannonate = 2-dehydro-3-deoxy-D-gluconate + H2O [RHEA:20097]
  Cofactors: Fe(2+), Mn(2+)
  Function: Catalyzes the dehydration of D-mannonate.
  Evidence for the pathway: by sequence model
